Protein complexes predicted from mass spectrometry experiments, hu.MAP 3.0, confidence level 1 of 6 (1 is the highest)
Organism: Homo sapiens

Complex 04480.1: FGFR1, GREM2
Complex 04481.1: TIGD5, SENP5
Complex 04482.1: SFT2D2, XCL1, SPOPL, HOMER2, HOMER3
Complex 04483.1: PPIB, NID2, LAMA4
Complex 04484.1: ABHD5, TMEM38B
Complex 04485.1: ARMH3, RTTN, OPALIN
Complex 04486.1: ACAP1, ACAP2, ACAP3
Complex 04487.1: RPUSD2, NEU4
Complex 04488.1: GNPNAT1, CIMIP5
Complex 04489.1: MID1, MID2
Complex 04490.1: ZNF853, ZNF883, GLI4, RETN
Complex 04491.1: TBCE, BHMT2
Complex 04492.1: BIN1, AMPH, BIN2
Complex 04493.1: MAFG, MAFK, NFE2L1, NFE2L2, BACH2, MAFF, NFE2L3
Complex 04494.1: PON2, LRP11
Complex 04495.1: SCN4A, SCN7A, FZD5, XIRP1, SELENOS, FZD1, SCN8A
Complex 04496.1: GPAA1, PIGU
Complex 04497.1: FOXJ1, MTMR4
Complex 04498.1: PSMD9, PSMC3, STKLD1
Complex 04499.1: SUPT5H, POLR2D, RECQL5, GTF2F2, POLR2C, LMO2, POLR2I, POLR2G, SUPT4H1, RPRD2, SUPT6H, RPRD1A, OR4K3, POLR2J2, RPRD1B, ASB6, CTDP1
Complex 04500.1: OPRM1, ZWILCH
Complex 04501.1: KIF14, CCDC89
Complex 04502.1: CHGA, SAPCD2
Complex 04503.1: GH1, CSH1
Complex 04504.1: DLL1, GNPAT, POU6F2
Complex 04505.1: S100A4, POU4F3
Complex 04506.1: OXSR1, RELL1, STK39
Complex 04507.1: RREB1, RCOR1
Complex 04508.1: BCHE, LOXL1, LTBP1, PRIMA1
Complex 04509.1: DOK2, PLCG1
Complex 04510.1: MYBPHL, PLEKHA6
Complex 04511.1: CUL7, FBXW8, ZNF669
Complex 04512.1: UBE2D1, THRSP
Complex 04513.1: STC2, ADAMTS15, PLAC1, ST14
Complex 04514.1: NFYA, NFYB, NFYC, DDX60
Complex 04515.1: CREG1, ZBED1, DHRSX
Complex 04516.1: S100A6, ANXA13, BCL2L12, KLK4
Complex 04517.1: COL8A1, PHF23
Complex 04518.1: STAMBP, STAMBPL1
Complex 04519.1: CRYGD, EMCN, PTPN22
